Pathway figure: Concept map of the cancer metabolic rewiring
Paper: Redox control of glutamine utilization in cancer. L Alberghina, et al. Cell Death Dis. 2014 Dec;5(12):e1561. PMC4454159, F2
Candidate Homo sapiens genes, from OCR of the figure and alias matching: PHGDH, LDHA, SHMT2, MTHFD2, CIT, MAL, GLS2, GLA

Caption: Concept map of the cancer metabolic rewiring. Large glycolytic flux and complex I dysfunction are required to sustain glutamine reductive carboxylation. Yellow arrows identify glycolysis. Blue arrows identify glutamine metabolism, green arrows identify pentose phosphate pathway (PPP), bright Lilac identifies serine/glycine/one-carbon-folate-metabolism, and red arrows identify an NAD(P)H electron transfer flux (ETF). NAD(P)H ETF originates from serine diversion pathway, sustains lipid synthesis, ROS quenching by GSH and reductive steps of non-essential amino-acid (NEAA) synthesis. Abbreviations: 1,3BPGA, bisphosphoglycerate; 3PGA, 3phosphoglycerate; 6PGL, 6-phosphogluconolactone; AcCoA, acetyl-CoA; ACL, ATP citrate lyase; Akg, α-ketoglutarate; Ala, alanine; Arg, arginine; Asn, asparagine; Asp, aspartate; CH+-Thf, 5-methylenetetrahydrofolate; CH2-Thf, 5,10-methylenetetrahydrofolate; Cit, citrate; Cys, cysteine; F1,6BP, fructose 1,6 biphosphate; FFA, fatty acids; G6P, glucose 6-phosphate; GA3P, glyceraldehyde 3-phosphate; Glc, glucose; Gln, glutamine; Glu, glutamate; Gly, glycine; GOT, glutamic-oxaloacetic transaminase; GSH, glutathione reduced; GSSG, glutathione oxidized; Lac, lactate; LDHA, lactate dehydrogenase; MDH 1, malate dehydrogenase; ME, malic enzyme; MTHFD1 and 2, methylenetetrahydrofolate dehydrogenase (NADP+ dependent); NEAA, non-essential amino acids; Oaa, oxalacetate; PPP, pentose phosphate pathway; P-Pyr, 3-phosphohydroxypyruvate; Pyr, pyruvate; R5P, ribose 5-phosphate; ROS, reactive species oxygen; Ser, serine; SHMT1 and 2, serine hydroxymethyltransferase
